MNXR194456: reaction in the MetaNetX namespace

Reaction: N-acetyl-alpha-neuraminosyl-(2->3)-beta-D-galactosyl-(1->4)-D-glucose (MNXM1135181) + an N-acyl-sphingoid base (MNXM1364139) = a ganglioside GM3 (MNXM114649) + H2O (WATER)
Mass and charge balanced.

The same reaction in each source database:
- Rhea 65540: a ganglioside GM3 + H2O = N-acetyl-alpha-neuraminosyl-(2->3)-beta-D-galactosyl-(1->4)-D-glucose + an N-acyl-sphingoid base
